DAD1: innate immunity interactions
Curated in InnateDB. Organism: Homo sapiens.

ADRB2 interacts with DAD1 (physical association). affinity chromatography technology, epithelial cell, embryonic kidney cell line, PMID 23798571
EED interacts with DAD1 (physical association). anti bait coimmunoprecipitation, epithelial cell, prostate gland, PMID 24457600; affinity chromatography technology, PMID 24457600